Pathway: quercetin degradation
Organism: Vibrio cholerae serotype O1 (strain ATCC 39315 / El Tor Inaba N16961)

Class: Flavonoid metabolism

Member: Putative quercetin 2,3-dioxygenase VC_A0969, gene VC_A0969, UniProt Q9KKY1, EC 1.13.11.24
  quercetin + O2 = 2-(3,4-dihydroxybenzoyloxy)-4,6-dihydroxybenzoate + CO [RHEA:15381]
  Cofactors: a divalent metal cation
